2',3'-O-(2,4,6-trinitrophenyl)adenosine 5'-triphosphate
Rattus norvegicus, Comparative Toxicogenomics Database, MeSH C009587

Effects on cell and tissue processes:
- 2',3'-O-(2,4,6-trinitrophenyl)adenosine 5'-triphosphate inhibits the reaction [[Adenosine Triphosphate results in increased activity of P2RX3 protein] which affects calcium ion homeostasis], in HEK293 Cells (PMID 27481062)
